# SWE1

Organism: Candida albicans
Source: iPTMnet
Note: the organism is that of the substrates

Substrates (phosphorylation sites) (1):
- CDC28 (cyclin-dependent serine/threonine-protein kinase): Y18 (UniProt); PMID 11809828
